Peli2 (MGI:MGI:1891445)
Organism: Mus musculus
Type: Gene Ontology causal activity model

Annotated activities:
- Peli2 acts causally upstream of or within positive regulation of protein phosphorylation [GO_REF:0000008]
- Peli2 acts causally upstream of or within positive regulation of MAPK cascade [GO_REF:0000008]
- Peli2 has protein binding; input Bcl10 [PMID 15213237]
- Peli2 has protein binding; input Irak1 [PMID 12370331]